Source: MetaCyc pathway diagram

Processes:
1. H+ + pyruvate => CO2 + acetaldehyde
   catalysed by: pyruvate decarboxylase; pyruvate decarboxylase / pyruvate ferredoxin oxidoreductase (PorA, PorD, PorB, PorG); pyruvate decarboxylase 3; pyruvate decarboxylase 2; Pdc; Cre03.g165700.t1.2; pyruvate decarboxylase 1; PDC [cytoplasm] (inhibited by K+ [cytoplasm], potassium chloride [cytoplasm])
2. acetaldehyde + H+ + pyruvate => CO2 + acetoin
   catalysed by: pyruvate decarboxylase 1; pyruvate decarboxylase 3; pyruvate decarboxylase 2; PoxB
3. 2 acetaldehyde => acetoin
   catalysed by: pyruvate decarboxylase 2; pyruvate decarboxylase 3; pyruvate decarboxylase 1

This is the pathway pyruvate fermentation to acetoin

Identifier: PWY3O-440
